Relations of Homo sapiens TPRG1 in Comparative Toxicogenomics Database, through Pathway Commons
This database curates links between chemicals and genes. Its gene-to-gene pairs are inferred by rule, often only because both genes are linked to the same chemical, so the cited papers may not show a direct effect.

TPRG1 has its expression controlled by TGFB1 [PMID 30165855].
TPRG1 is affected by 17beta-estradiol [PMID 30165855]; 3,4-dichloroaniline [PMID 24172598]; 4,4'-sulfonyldiphenol [PMID 30616060]; Arsenic [PMID 32525701]; N(alpha)-methyl-L-tryptophan [PMID 31054353]; N-Nitrosopyrrolidine [PMID 32234424]; O-methyleugenol [PMID 32234424]; aflatoxin B1 [PMID 30157460]; benzo[a]pyrene [PMID 20064835, 27901495, 32234424]; bisphenol A [PMID 31601247]; fulvestrant [PMID 31601247]; hydroquinone [PMID 31256213]; sodium arsenite [PMID 34032870].